Causal activity model. Organism: Mus musculus.

1. lysophosphatidic acid acyltransferase activity, enabled by Agpat4 [PMID 26417903]
   occurs in: mitochondrial outer membrane [PMID 26417903]; brain
   part of: phospholipid metabolic process [PMID 26417903]

Gene products: Agpat4

Model: Agpat4